# CTNNA1
Organism: Homo sapiens

Complexes listed under this subunit:
1. CTNNA1 x2 [PDB; PDB:4igg, PDB:1h6g]
2. Cell-cell junction complex (ARHGAP10-CTNNA1): ARHGAP10, CTNNA1 [CORUM, Compleat; PMID 16184169]